Pathway figure: Advances in the study of emodin: an update on pharmacological properties and mechanistic basis
Paper: Advances in the study of emodin: an update on pharmacological properties and mechanistic basis. Qi Zheng, et al. Chin Med. 2021;16:102. PMC8504117, F2
Text mining of the figure suggests these Homo sapiens genes: SMAD3, SIRT1, SMURF2, TBR1, SMAD4, SMAD2, ZEB1, NOTCH1, MTA3, HES1, HEY1

Caption: Networks of molecular signaling underlying anti-fibrosis property of emodin. Emodin inhibits EMT and organ fibrosis by blocking TGF-β/SMAD, p38MAPK signaling cascades as well as Notch pathway
